MNXR134784: R07190

Reaction: (Z)-(4-hydroxyphenyl)acetaldehyde oxime (MNXM1370908) + CO2 (MNXM13) + H2O (WATER) = H(+) (MNXM1) + N,N-dihydroxy-L-tyrosine (MNXM2136)
Mass and charge balanced.
Compounds:
- (Z)-(4-hydroxyphenyl)acetaldehyde oxime (MNXM1370908; chebi:15667), C8H9NO2, charge 0, SMILES O/N=C\CC1=CC=C(O)C=C1
- CO2 (MNXM13; chebi:16526), CO2, charge 0, SMILES O=C=O
- H2O (WATER; mnx:WATER), H2O, charge 0, SMILES [H]O[H]
- H(+) (MNXM1; mnx:PROTON), H, charge 1, SMILES [H+]
- N,N-dihydroxy-L-tyrosine (MNXM2136; chebi:57270), C9H10NO5, charge -1, SMILES O=C([O-])[C@H](CC1=CC=C(O)C=C1)N(O)O
EC numbers: 1.14.13.41 (Transferred entry: 1.14.14.36)

The same reaction in each source database:
- ModelSEED rxn04971 (R07190; CYP79A1; L-tyrosine,NADPH:oxygen oxidoreductase (N-hydroxylating); N,N-dihydroxy-L-tyrosine carboxy-lyase; tyrosine N-hydroxylase; tyrosine N-monooxygenase): H+ + N,N-Dihydroxy-L-tyrosine = H2O + CO2 + (Z)-4-Hydroxyphenylacetaldehyde-oxime
- ModelSEED rxn24421 (CYP79A1; L-tyrosine,NADPH:oxygen oxidoreductase (N-hydroxylating); N,N-dihydroxy-L-tyrosine carboxy-lyase; RXN-7749.e; tyrosine N-hydroxylase; tyrosine N-monooxygenase): H+ + N,N-Dihydroxy-L-tyrosine = H2O + CO2 + (Z)-4-Hydroxyphenylacetaldehyde-oxime
- ModelSEED rxn28365 (CYP79A1; L-tyrosine,NADPH:oxygen oxidoreductase (N-hydroxylating); N,N-dihydroxy-L-tyrosine carboxy-lyase; RXN-7749.d; tyrosine N-hydroxylase; tyrosine N-monooxygenase): H+ + N,N-Dihydroxy-L-tyrosine = H2O + CO2 + (Z)-4-Hydroxyphenylacetaldehyde-oxime
- ModelSEED rxn32743 (RXN-7749; CYP79A1; L-tyrosine,NADPH:oxygen oxidoreductase (N-hydroxylating); N,N-dihydroxy-L-tyrosine carboxy-lyase; rxn1284_m; tyrosine N-hydroxylase; tyrosine N-monooxygenase): H+ + N,N-Dihydroxy-L-tyrosine = H2O + CO2 + (Z)-4-Hydroxyphenylacetaldehyde-oxime
